# Transferred to 3.4.21.61
EC 3.4.22.23
Class: Hydrolases > Acting on peptide bonds (peptidases) > Cysteine endopeptidases

Comment
- Transferred entry: yeast cysteine proteinase F. Now EC 3.4.21.61, kexin

History
- EC 3.4.22.23 created 1989, deleted 1992
